Organism: Arabidopsis thaliana

Receptors in cell-cell communication lists:
1. CPK9 (Calcium-dependent protein kinase 9): listed by PlantPhoneDB; from STRING
2. NTL9 (Protein NTM1-like 9): listed by PlantPhoneDB; from IntAct
3. ZIFL1 (Protein ZINC INDUCED FACILITATOR-LIKE 1): listed by PlantPhoneDB; from STRING

Ligand: AT1G75880